Reaction: 4 Oxopentanoate [side 1] + Na(+) [side 1] = 4 Oxopentanoate [side 2] + Na(+) [side 2]
Mass and charge balanced. Transport between compartments.
Compounds:
- 4 Oxopentanoate (MNXM1091974; biggM:4oxptn)
- Na(+) (MNXM27; chebi:29101), Na, charge 1, SMILES [Na+]

The same reaction in each source database:
- BiGG: Sodium [cytosol] + 4 Oxopentanoate [cytosol] = Sodium [periplasm] + 4 Oxopentanoate [periplasm]

Names: 4 Oxopentanoate transport via Na symport

Source identifiers: BiGG 4OXPTNtpp
MetaNetX MNXR154039
